Organisms with evidence: Glycine max, Zea mays, Arabidopsis thaliana
Source: PlantCyc 17.0

Reaction steps:
1. UDP-α-D-galactose <=> UDP-α-D-glucose (EC 5.1.3.2)
   enzyme: UDP-glucose 4-epimerase [Arabidopsis thaliana], gene not recorded; evidence: PMID 16644739. Note: The enzyme was shown to form a homo- or heterodimer with itself or the other UGE proteins (UGE1,2,4,5). The enzyme was recombinantly expressed in E. coli; the purified recombinant enzyme was confirmed to have UDP-glucose 4-epimerase activity.
   enzyme: UDP-glucose 4-epimerase [Arabidopsis thaliana], encoded by AT1G12780; evidence: PMID 16644739, 8615692. Note: UDP-glucose 4-epimerase catalyses the interconversion of the sugar nucleotides UDP-glucose and UDP-galactose via a UDP-4-keto-hexose intermediate. The Arabidopsis thaliana UGE gene was shown to complement a Saccharomyces cerevisiae Δgal10 mutant impaired in their growth on galactose. The activity of the enzyme was shown to be dependent on NAD+ as a noncovalently bound cofactor. In its reduced NADH form, the cofactor was shown to inhibit that activity of the enzyme. The recombinant enzyme was shown to be only moderately sensitive to high concentration of salts (addition of 400 mM NaCl caused an inhibition of activity of 31% ). The enzyme was later shown to form a homo- or heterodimer with itself or the other UGE proteins (UGE2-5). The enzyme was recombinantly expressed in E. coli; the purified recombinant enzyme was confirmed to have UDP-glucose 4-epimerase activity.
   enzyme: UDP-galactose 4-epimerase [Vicia faba], gene not recorded; inhibited by NADH (competitive). Note: UDP-glucose 4-epimerase catalyses the interconversion of the sugar nucleotides UDP-glucose and UDP-galactose via a UDP-4-keto-hexose intermediate. The enzyme was purified 800-fold from a crude extract of Vicia faba to a final specific activity of 660 units/mg protein. The activity of the enzyme was shown to be dependent on NAD+ as a noncovalently bound cofactor. In its reduced NADH form, the cofactor was shown to inhibit that activity of the enzyme.
   enzyme: UDP-glucose 4-epimerase [Arabidopsis thaliana], gene not recorded; evidence: PMID 16644739. Note: The enzyme was shown to form a homo- or heterodimer with itself or the other UGE proteins (UGE1-3,5). The enzyme was recombinantly expressed in E. coli; the purified recombinant enzyme was confirmed to have UDP-glucose 4-epimerase activity.
   enzyme: UDP-glucose 4-epimerase [Arabidopsis thaliana], gene not recorded; evidence: PMID 16644739. Note: The enzyme was shown to form a homo- or heterodimer with itself or the other UGE proteins (UGE1-4). The enzyme was recombinantly expressed in E. coli; the purified recombinant enzyme was confirmed to have UDP-glucose 4-epimerase activity.
   enzyme: UDP-glucose 4-epimerase [Arabidopsis thaliana], gene not recorded; evidence: PMID 16644739. Note: The enzyme was shown to form a homo- or heterodimer with itself or the other UGE proteins (UGE1,3-5). The enzyme was recombinantly expressed in E. coli; the purified recombinant enzyme was confirmed to have UDP-glucose 4-epimerase activity.
   enzyme: UDP-D-glucose/UDP-D-galactose 4-epimerase [Arabidopsis thaliana], encoded by AT1G12780; evidence: PMID 16644739, 8615692. Note: UDP-glucose 4-epimerase catalyses the interconversion of the sugar nucleotides UDP-glucose and UDP-galactose via a UDP-4-keto-hexose intermediate. The Arabidopsis thaliana UGE gene was shown to complement a Saccharomyces cerevisiae Δgal10 mutant impaired in their growth on galactose. The activity of the enzyme was shown to be dependent on NAD+ as a noncovalently bound cofactor. In its reduced NADH form, the cofactor was shown to inhibit that activity of the enzyme. The recombinant enzyme was shown to be only moderately sensitive to high concentration of salts (addition of 400 mM NaCl caused an inhibition of activity of 31% ). The protein was recently expressed in and purified from Escherichia coli where its kinetic propeties were determined. In this study, UGEs were shown to be most active at neutral to alkaline pH and increasingly inhibited at weakly acidic pH. The protein was also shown to form a dimeric complex either with itself (homodimeric) or with other UGEs (heterodimeric).
   follows step 4
2. β-D-galactopyranose <=> α-D-galactopyranose (EC 5.1.3.3)
   no enzyme is linked to this step in the database
3. α-D-galactopyranose + ATP <=> H+ + α-D-galactose 1-phosphate + ADP (EC 2.7.1.6)
   enzyme: galactokinase [Vicia faba], gene not recorded; activated by Co2+, Mn2+, Mg2+; inhibited by Cu2+, ADP (noncompetitive), α-D-galactose 1-phosphate (competitive), Hg2+, Zn2+; evidence: PMID 6617655. Note: Galactokinase is the first committed enzyme of the Leloir pathway of D-galactose metabolism (UDP-galactose biosynthesis (salvage pathway from galactose using UDP-glucose)). It allows the conversion of galactose into galactose-1-phosphate. Galactose-1-phosphate is known to be interfere with the metabolism of D-hexoses and is a possible cause of galactose toxicity in plants; it has therefore been proposed that galactokinase plays an important role in the regulation of hexose metabolism. The enzyme purified from Vicia faba was shown to use ATP as efficient phosphate donor; CTP, GTP and UTP are not effective substitutes. The enzyme was also shown to require metal ions (Mg2+ > Co2+ > Mn2+ > Ni2+ > Ca2+) for activity whereas heavy metals ions and sulphydryl reagents were inhibitory, indicating the participation of -SH group(s) in the enzymatic reaction.
   enzyme: galactokinase [Cucumis melo], encoded by GALK; evidence: PMID 16829585. Note: A cDNA clone was isolated from melon fruits, the cDNA was heterologously expressed in E.coli. The cDNA encoded a gene that shares identity with plant galactokinase. This enzyme catalyzes the first step of galactose metabolism by phosphorylating α-D-galactose to α-D-galactose 1-phosphate.
   enzyme: galactokinase [Arabidopsis thaliana], encoded by AGK1 (AT3G06580); evidence: PMID 9225860, 19509290. Note: Galactokinase is the first committed enzyme of the Leloir pathway of D-galactose metabolism (UDP-galactose biosynthesis (salvage pathway from galactose using UDP-glucose)). It allows the conversion of galactose into galactose-1-phosphate. Galactose-1-phosphate is known to be interfere with the metabolism of D-hexoses and is a possible cause of galactose toxicity in plants; it has therefore been proposed that galactokinase plays an important role in the regulation of hexose metabolism. The Arabidopsis thaliana AGK1 gene was shown to complement a Saccharomyces cerevisiae Δgal1 galactokinase mutant and its direct activit has been demonstrated in vitro.
4. UDP-α-D-glucose + α-D-galactose 1-phosphate <=> UDP-α-D-galactose + α-D-glucopyranose 1-phosphate (EC 2.7.7.12)
   enzyme: galactose 1-phosphate uridyl transferase [Glycine max], gene not recorded. Note: The existence of an enzyme with galactose 1-phosphate uridyl transferase activity has been proposed in Glycine max through radiotracer experiments. Radioactivity was transfered from UDP-glucose to UDP-galactose in an assay using radiolabelled UDP-glucose in an enzymatic extract of soybean sprouts. The enzyme has not been purified and characterized.
   enzyme: galactose-1-phosphate uridylyltransferase [Cucumis melo], encoded by UT; evidence: PMID 16829585. Note: A cDNA clone was isolated from fruits of melon Cucumis melo. The cDNA was recombinantly expressed in E.coli, purified and characterized. The encoded gene was an uridyltransferase (UT) that functions in the Leloir pathway, however, gene expression and enzyme activities have shown that gal-1-p flux is significant via the Leloir pathway utilizing UT.
   follows step 1
5. α-D-glucopyranose 1-phosphate <=> D-glucopyranose 6-phosphate (EC 5.4.2.2)
   enzyme: α-phosphoglucomutase [Solanum tuberosum], gene not recorded; located in plastid; evidence: PMID 10929100. Note: Both cytosolic and plastidic isoforms of phosphoglucomutase are detected in the potato tuber. The cytosolic isoform accounts for about 55% of the total phosphoglucomutase activity, and the plastidic isoform accounts for the remaining 45%. Antisense blocking of the plastidic isoform caused significant reduction of tuber starch accumulation. It indicates that the plastidic phosphoglucomutase is important for amyloplast starch biosynthesis and that glucose-6-phosphate is its major precursor.
   enzyme: phosphoglucomutase [Arabidopsis thaliana], encoded by PGM (AT5G51820)

Genes (5): AT1G12780, GALK, AGK1, UT, PGM

Pathway name: D-galactose degradation I (Leloir pathway)

Identifier: PWY-6317
Pathway class: Galactose Degradation
Linked pathways: β-D-glucose 6-phosphate -> glycolysis I (from glucose 6-phosphate)
References: PMID 8647345, 16666058

Summary:
Summary from MetaCyc: The enzymes of the Leloir pathway (here named galactose degradation I (Leloir pathway)) catalyze the conversion of D-galactose to the more metabolically versatile D-glucopyranose 6-phosphate. This pathway is required since galactose itself cannot be used for glycolysis directly. In most organisms five enzymes are required to catalyze this conversion: a galactose-1-epimerase, a galactokinase, a galactose-1-phosphate uridylyltransferase, a UDP-glucose 4-epimerase, and a β-phosphoglucomutase. Galactose-1-epimerase participates by producing the galactokinase substrate α-D-galactose from its β-anomer [PMID 8647345]. The only product of this pathway is β-D-glucose 6-phosphate. The other product, UDP-α-D-glucose, is consumed by galactose-1-phosphate uridylyltransferase, forming a cycle. The cycle requires an initial amount of UDP-α-D-glucose, which is produced by EC 2.7.7.9, UTP—glucose-1-phosphate uridylyltransferase. The only difference between this pathway and the one described in D-galactose degradation V (Leloir pathway) is at the end of the pathway. Here α-D-glucose 1-phosphate first mutarotates spontaneously to form β-D-glucose 1-phosphate, which is converted to β-D-glucose 6-phosphate by EC 5.4.2.6, β-phosphoglucomutase. In D-galactose degradation V (Leloir pathway) α-D-glucose 1-phosphate is converted directly to D-glucopyranose 6-phosphate by the action of EC 5.4.2.2, phosphoglucomutase (α-D-glucose-1,6-bisphosphate-dependent) or EC 5.4.2.5, phosphoglucomutase (glucose-cofactor).
